A KEGG ortholog group

## Functional classification
- KEGG Orthology (KO) > Brite Hierarchies > Protein families: signaling and cellular processes > Secretion system
- Secretion system > Type II secretion system > Type IVa pilus homolog protein

This ortholog is pilus assembly protein HofN.
KEGG ortholog K12289
Symbol: hofN

## Genes in model organisms
- Escherichia coli K-12 MG1655: hofN

## Cross-references
- COG: COG3166

## References
- Palchevskiy V and Finkel SE. Escherichia coli competence gene homologs are essential for competitive fitness and the use of DNA as a nutrient. J Bacteriol 188:3902-10 (2006) doi:10.1128/JB.01974-05
